# bacterial leucyl aminopeptidase
KEGG ortholog K05994
EC: 3.4.11.10

Functional classification:
  KEGG Orthology (KO) > Brite Hierarchies > Protein families: metabolism > Peptidases and inhibitors
  Enzymes > 3. Hydrolases > 3.4  Acting on peptide bonds (peptidases) > 3.4.11  Aminopeptidases > 3.4.11.10  bacterial leucyl aminopeptidase
  Peptidases and inhibitors > Metallo peptidases > Family M28: aminopeptidase Y family
